Causal activity model. Organism: Mus musculus.

1. activity of Comt [PMID 12188925]
   is causally upstream of or within renal sodium excretion [PMID 12188925]
2. activity of Comt [PMID 12188925]
   is causally upstream of or within norepinephrine secretion [PMID 12188925]
3. activity of Comt [PMID 12188925]
   is causally upstream of or within dopamine secretion [PMID 12188925]
4. catechol O-methyltransferase activity, enabled by Comt [PMID 12188925]

Gene products: Comt

Model: Comt mouse PMID:12188925